Organism: Ectopseudomonas mendocina (strain ymp) (Pseudomonas mendocina)

Sub-pathway: succinate from succinyl-CoA (ligase route)
Step 1 of 1: Succinate--CoA ligase [ADP-forming] subunit beta, gene sucC (Pmen_2500), UniProt A4XV90, EC 6.2.1.5
  succinyl-CoA + ADP + phosphate => succinate + ATP + CoA [RHEA:17661]
  succinyl-CoA + GDP + phosphate => GTP + succinate + CoA [RHEA:22120]
  Cofactors: Mg(2+)
  Function: Succinyl-CoA synthetase functions in the citric acid cycle (TCA), coupling the hydrolysis of succinyl-CoA to the synthesis of either ATP or GTP and thus represents the only step of substrate-level phosphorylation in the TCA. The beta subunit provides nucleotide specificity of the enzyme and binds the substrate succinate, while the binding sites for coenzyme A and phosphate are found in the alpha subunit.
  Evidence for the pathway: by sequence model

Pathway: tricarboxylic acid cycle (carbohydrate metabolism) in Ectopseudomonas mendocina (strain ymp) (Pseudomonas mendocina).
